dopamine degradation

Organisms with evidence: Homo sapiens
Source: MetaCyc

Reactions in order:
1. dopamine + H2O + oxygen => 3,4-dihydroxyphenylacetaldehyde + ammonium + hydrogen peroxide (EC 1.4.3.4; RXN6666-4)
   enzyme: dopamine oxidase, encoded by tynB (D7F5L7) + tynA (D7F5L6)
   enzyme: dopamine oxidase [Homo sapiens], encoded by MAOA (P21397); cofactors: FAD; inhibited by phentermine (competitive), (S)-amphetamine, (R)-amphetamine, clorgyline, octyl β-D-glucopyranoside
2. 3,4-dihydroxyphenylacetaldehyde + NAD+ + H2O => 2 H+ + (3,4-dihydroxyphenyl)acetate + NADH (EC 1.2.1.3; RXN6666-5)
   enzyme: 3,4-dihydroxyphenylacetaldehyde dehydrogenase [Homo sapiens], encoded by ALDH3A2 (P51648); located in peroxisomal membrane, endoplasmic reticulum
3. S-adenosyl-L-methionine + (3,4-dihydroxyphenyl)acetate => H+ + homovanillate + S-adenosyl-L-homocysteine (EC 2.1.1.6; RXN6666-6)
   no enzyme is linked to this step in the database
4. S-adenosyl-L-methionine + dopamine => H+ + S-adenosyl-L-homocysteine + 3-methoxytyramine (EC 2.1.1.6; RXN6666-7)
   enzyme: catechol O-methyltransferase [Homo sapiens], encoded by COMT (P21964); activated by Mg2+; inhibited by Ca2+, 3-methoxytyramine, entacapone (competitive), nordihydroguaiaretate (competitive), tolcapone (competitive), tropolone (competitive), nitecapone (competitive), S-adenosyl-L-homocysteine (competitive); located in membrane
5. dopamine + 3'-phosphoadenylyl-sulfate => adenosine 3',5'-bisphosphate + H+ + dopamine 3-O-sulfate (EC 2.8.2.1; RXN6666-9)
   enzyme: dopamine sulfotransferase [Homo sapiens], encoded by SULT1A3 (P0DMM9); inhibited by ATP (competitive), adenosine 3',5'-bisphosphate

Genes (6): tynB, tynA, MAOA, ALDH3A2, COMT, SULT1A3

Identifier: PWY6666-2
Pathway class: Amide, Amidine, Amine, and Polyamine Degradation
Expected taxonomic range: Metazoa
References: PMID 13575440, 15317907, 9360553, 10404831, 7034733

Summary:
The catecholamines dopamine, noradrenaline (norepinephrine), and adrenaline (epinephrine) function as neurotransmitters and hormones. They have important physiological regulatory roles and are involved in the development of many diseases. Their biosynthesis is shown in pathway catecholamine biosynthesis. Although the degradation of endogenous catecholamines has been well studied, many inaccuracies based on early studies still remain in the literature. For example, noradrenaline degradation has been depicted as a series of reactions, including oxidative deamination, that form 3,4-dihydroxymandelate, followed by O-methylation to form vanillylmandelate. However, different and updated pathways are shown in [PMID 15317907] and here.

Catecholamines are biosynthesized in both neuronal and non-neuronal cells, including the central nervous system, sympathetic nerves, adrenal medulla, gastrointestinal tract, and kidneys. They have previously been considered to be metabolized after their release from cells. They are now believed to be largely metabolized in the cells in which they are biosynthesized. In addition, intracellular catecholamines stored in vesicles were believed to be released extracellularly only upon stimulation. It is now thought that vesicular catecholamines are in a dynamic equilibrium with the cytoplasm. Outward leakage from vesicles is countered by active transport back into vesicles by monoamine transporters. The small amount of catecholamines remaining in the cytoplasm are a major source of metabolites. Reviewed in [PMID 15317907].

The metabolism of the transient (and toxic) aldehyde intermediate 3,4-dihydroxyphenylacetalcehyde by a dehydrogenase is dependent upon the presence (in noradrenaline and adrenaline) or absence (in dopamine) of the β-hydroxyl group. Its absence in dopamine and 3,4-dihydroxyphenylacetaldehyde favors oxidation by aldehyde dehydrogenase. Its presence on noradrenaline, adrenaline and 3,4-dihydroxyphenylglycolaldehyde favors reduction by aldehyde reductase or aldose reductase. Thus, dopamine is preferentially converted to an acid metabolite, and noradrenaline and adrenaline are preferentially converted to an alcohol metabolite. Reviewed in [PMID 15317907].

Overall, approximately half of the dopamine produced in the body is not converted to noradrenaline and is degraded to inactive metabolites (in [PMID 9360553]) (see catecholamine biosynthesis). The proportion varies as to site, with the brain being a minor source of dopamine metabolites. Dopamine and all of its metabolites are produced in mesenteric organs (gastrointestinal tract, spleen and pancreas). The major end products of dopamine metabolism, homovanillate, 3,4-dihydroxyphenylacetate, and dopamine sulfate are excreted in urine. Free dopamine is also excreted in urine in significant amounts and is thought to be formed from dihydroxyphenylalanine (DOPA) that is removed from circulation by the kidneys (in [PMID 9360553]).

The conversion of 3,4-dihydroxyphenylacetaldehyde to 3.4-dihydroxyphenylacetate by NAD-dependent aldehyde dehydrogenase has been shown in rat liver [PMID 7034733]. The O-methylation of 3,4-dihydroxyphenylacetate to form homovanillate is suggested by the use of this substrate by the rat enzyme [PMID 13575440], and the identification of these metabolites in human plasma [PMID 9360553]. 3-Methoxytyramine can potentially be deaminated and oxidized to homovanillate. Most homovanillate is produced in peripheral tissues, with only about 12% produced in brain. Dopamine and its metabolites 3,4-dihydroxyphenylacetate and 3-methoxytyramine can also be conjugated to their respective sulfates in the gastrointestinal tract, an important route for metabolism of dietary biogenic amines and peripherally produced dopamine. These sulfates are excreted in the urine [PMID 9360553, 10404831]. Reviewed in [PMID 15317907].
